Curated chemical-gene interactions, Comparative Toxicogenomics Database (part 6 of 50)
Organism: Mus musculus

- Tetrachlorodibenzodioxin affects the reaction [the compound results in increased expression of CD69 protein] (PMID 20348231)
- tocotrienol, delta inhibits the reaction [the compound results in increased expression of CD69 mRNA] (PMID 22185406)
- baicalein inhibits the reaction [the compound results in increased expression of CD80 mRNA] (PMID 38664950)
- cobaltiprotoporphyrin inhibits the reaction [the compound results in increased expression of CD80 mRNA] (PMID 33049506)
- daidzein inhibits the reaction [the compound results in increased expression of CD80 protein] (PMID 21945492)
- Estradiol promotes the reaction [the compound results in increased expression of CD80 protein] (PMID 28811679)
- hydroquinone inhibits the reaction [the compound results in increased expression of CD80 protein] (PMID 19148301)
- indirubin-3'-monoxime promotes the reaction [the compound results in increased expression of CD80 protein] (PMID 21948866)
- indole-3-carbinol promotes the reaction [the compound results in increased expression of CD80 protein] (PMID 21948866)
- [the compound co-treated with CSF2 protein] results in increased expression of CD80 protein (PMID 17512567)
- [the compound co-treated with indirubin-3'-monoxime] results in increased expression of CD80 protein (PMID 21948866)
- [the compound co-treated with indole-3-carbinol] results in increased expression of CD80 protein (PMID 21948866)
- [the compound co-treated with lead acetate co-treated with CSF2 protein] results in increased expression of CD80 protein (PMID 17512567)
- Niclosamide inhibits the reaction [the compound affects the expression of CD80 protein] (PMID 24561310)
- procyanidin B3 inhibits the reaction [the compound results in increased expression of CD80 mRNA] (PMID 22169119)
- Raloxifene Hydrochloride inhibits the reaction [the compound results in increased expression of CD80 protein] (PMID 16081843)
- [sodium arsenite results in increased abundance of Arsenic] inhibits the reaction [the compound results in increased expression of CD80 mRNA] (PMID 33049506)
- [sodium arsenite results in increased abundance of Arsenic] inhibits the reaction [the compound results in increased expression of CD80 protein] (PMID 33049506)
- Tetrachlorodibenzodioxin inhibits the reaction [the compound results in increased expression of CD80 protein] (PMID 20348231)
- tricarbonyldichlororuthenium (II) dimer inhibits the reaction [the compound results in increased expression of CD80 mRNA] (PMID 33049506)
- zinc protoporphyrin inhibits the reaction [the compound results in increased expression of CD80 mRNA] (PMID 33049506)
- cobaltiprotoporphyrin inhibits the reaction [the compound results in increased expression of CD83 mRNA] (PMID 33049506)
- [sodium arsenite results in increased abundance of Arsenic] inhibits the reaction [the compound results in increased expression of CD83 mRNA] (PMID 33049506)
- [sodium arsenite results in increased abundance of Arsenic] inhibits the reaction [the compound results in increased expression of CD83 protein] (PMID 33049506)
- tricarbonyldichlororuthenium (II) dimer inhibits the reaction [the compound results in increased expression of CD83 mRNA] (PMID 33049506)
- zinc protoporphyrin inhibits the reaction [the compound results in increased expression of CD83 mRNA] (PMID 33049506)
- 2-chloro-5-nitrobenzanilide inhibits the reaction [Ursolic Acid inhibits the reaction [[IFNG protein co-treated with the compound] results in increased expression of CD86 mRNA]] (PMID 37019307)
- 3-(4-methylphenylsulfonyl)-2-propenenitrile inhibits the reaction [the compound results in increased expression of CD86 protein] (PMID 19148301)
- baicalein inhibits the reaction [the compound results in increased expression of CD86 protein] (PMID 38664950)
- Clopidogrel inhibits the reaction [the compound results in increased expression of CD86 mRNA] (PMID 19172522)
- cobaltiprotoporphyrin inhibits the reaction [the compound results in increased expression of CD86 mRNA] (PMID 33049506)
- daidzein inhibits the reaction [the compound results in increased expression of CD86 protein] (PMID 21945492)
- Equol inhibits the reaction [the compound results in increased expression of CD86 protein] (PMID 21945492)
- Estradiol promotes the reaction [the compound results in increased expression of CD86 protein] (PMID 28811679)
- Genistein inhibits the reaction [the compound results in increased expression of CD86 protein] (PMID 21945492)
- hydroquinone inhibits the reaction [the compound results in increased expression of CD86 protein] (PMID 19148301)
- hydroxygenkwanin affects the reaction [the compound affects the expression of CD86 protein] (PMID 38719169)
- [IFNG protein co-treated with the compound] results in increased expression of CD86 mRNA (PMID 37019307)
- indirubin-3'-monoxime inhibits the reaction [the compound results in increased expression of CD86 protein] (PMID 21948866)
- indole-3-carbinol promotes the reaction [the compound results in increased expression of CD86 protein] (PMID 21948866)
- [the compound binds to and results in increased activity of TLR4 protein] which results in increased expression of CD86 protein (PMID 21097750)
- [the compound co-treated with CSF2 protein] results in increased expression of CD86 protein (PMID 17512567)
- [the compound co-treated with IFNG protein] results in increased expression of CD86 protein (PMID 34352350)
- [the compound co-treated with indirubin-3'-monoxime] results in decreased expression of CD86 protein (PMID 21948866)
- [the compound co-treated with indole-3-carbinol] results in increased expression of CD86 protein (PMID 21948866)
- [the compound co-treated with lead acetate co-treated with CSF2 protein] results in increased expression of CD86 protein (PMID 17512567)
- Niclosamide inhibits the reaction [the compound affects the expression of CD86 protein] (PMID 24561310)
- NOX4 protein affects the reaction [the compound results in increased expression of CD86 protein] (PMID 36762617)
- Particulate Matter analog inhibits the reaction [the compound results in increased expression of CD86 protein] (PMID 16890772)
- [protosappanin A co-treated with MYH6 protein modified form co-treated with the compound] affects the expression of CD86 protein (PMID 31078745)
- pyrithione inhibits the reaction [the compound results in increased expression of CD86] (PMID 17126599)
- Raloxifene Hydrochloride inhibits the reaction [the compound results in increased expression of CD86 protein] (PMID 16081843)
- [sodium arsenite results in increased abundance of Arsenic] inhibits the reaction [the compound results in increased expression of CD86 mRNA] (PMID 33049506)
- [sodium arsenite results in increased abundance of Arsenic] inhibits the reaction [the compound results in increased expression of CD86 protein] (PMID 33049506)
- [Tetrachlorodibenzodioxin co-treated with the compound] results in increased expression of CD86 mRNA (PMID 29689377)
- Tetrachlorodibenzodioxin inhibits the reaction [the compound results in increased expression of CD86 protein] (PMID 20348231)
- Tetrachlorodibenzodioxin promotes the reaction [[the compound binds to and results in increased activity of TLR4 protein] which results in increased expression of CD86 protein] (PMID 21097750)
- tricarbonyldichlororuthenium (II) dimer inhibits the reaction [the compound results in increased expression of CD86 mRNA] (PMID 33049506)
- Ursolic Acid inhibits the reaction [[IFNG protein co-treated with the compound] results in increased expression of CD86 mRNA] (PMID 37019307)
- VCE-003 analog inhibits the reaction [the compound results in increased expression of CD86 protein] (PMID 29338785)
- Vehicle Emissions analog inhibits the reaction [the compound results in increased expression of CD86 protein] (PMID 16890772)
- zinc protoporphyrin inhibits the reaction [the compound results in increased expression of CD86 mRNA] (PMID 33049506)
- Dexamethasone inhibits the reaction [the compound results in increased expression of CDC42 mRNA] (PMID 33157413)
- [kaempferol-3-O-rutinoside co-treated with VEGFC protein] inhibits the reaction [the compound results in increased expression of CDC42 mRNA] (PMID 33157413)
- VEGFC protein inhibits the reaction [the compound results in increased expression of CDC42 mRNA] (PMID 33157413)
- [Quercetin co-treated with the compound] results in increased expression of CDC6 mRNA (PMID 38823456)
- CDH13 gene mutant form inhibits the reaction [the compound results in increased expression of IL6 protein] (PMID 22156343)
- CDH13 results in increased susceptibility to the compound (PMID 22156343)
- kaempferol inhibits the reaction [the compound results in decreased expression of CDH5 protein] (PMID 36243145)
- [the compound co-treated with 2,4-Dichlorophenoxyacetic Acid] results in increased expression of CDK6 mRNA (PMID 33865415)
- [the compound co-treated with 2,4-Dichlorophenoxyacetic Acid] results in increased expression of CDK6 protein (PMID 33865415)
- Estradiol promotes the reaction [the compound results in increased expression of CDKN1A mRNA] (PMID 16977382)
- the compound inhibits the reaction [Indirubin E804 results in decreased expression of CDKN1A mRNA] (PMID 23107598)
- Tetrachlorodibenzodioxin inhibits the reaction [the compound affects the expression of CDKN1B protein] (PMID 12883080)
- Tetrachlorodibenzodioxin inhibits the reaction [the compound results in increased expression of CDKN1B mRNA] (PMID 12883080)
- Tetrachlorodibenzodioxin inhibits the reaction [the compound results in increased expression of CDKN1B protein alternative form] (PMID 12883080)
- CDX2 protein promotes the reaction [the compound results in increased expression of IL6 protein] (PMID 21131441)
- CDX2 protein promotes the reaction [the compound results in increased expression of TNF protein] (PMID 21131441)
- CDX2 protein results in increased susceptibility to the compound (PMID 21131441)
- [Galactosamine co-treated with the compound] results in decreased expression of CEBPA protein (PMID 22107987)
- Indomethacin promotes the reaction [[Galactosamine co-treated with the compound] results in decreased expression of CEBPA protein] (PMID 22107987)
- nimesulide promotes the reaction [[Galactosamine co-treated with the compound] results in decreased expression of CEBPA protein] (PMID 22107987)
- 3,3',4,5'-tetrahydroxystilbene promotes the reaction [the compound results in increased expression of CEBPB protein] (PMID 17316017)
- arachidin-1 promotes the reaction [the compound results in increased expression of CEBPB protein] (PMID 17316017)
- Genistein inhibits the reaction [the compound results in increased activity of CEBPB protein] (PMID 15832817)
- genistin inhibits the reaction [the compound results in increased activity of CEBPB protein] (PMID 15832817)
- [[PTPN6 protein results in increased phosphorylation of MAPK1 protein] which results in increased activity of CEBPB protein] promotes the reaction [the compound results in increased expression of IL6 protein] (PMID 21422245)
- [[PTPN6 protein results in increased phosphorylation of MAPK3 protein] which results in increased activity of CEBPB protein] promotes the reaction [the compound results in increased expression of IL6 protein] (PMID 21422245)
- Resveratrol promotes the reaction [the compound results in increased expression of CEBPB protein] (PMID 17316017)
- genipin inhibits the reaction [the compound results in increased expression of CEBPD mRNA] (PMID 22687549)
- 3,3',4,5'-tetrahydroxystilbene inhibits the reaction [the compound results in increased expression of CEBPG mRNA] (PMID 17316017)
- 3,3',4,5'-tetrahydroxystilbene inhibits the reaction [the compound results in increased expression of CEBPG protein] (PMID 17316017)
- arachidin-1 inhibits the reaction [the compound results in increased expression of CEBPG mRNA] (PMID 17316017)
- arachidin-1 inhibits the reaction [the compound results in increased expression of CEBPG protein] (PMID 17316017)
- Resveratrol inhibits the reaction [the compound results in increased expression of CEBPG mRNA] (PMID 17316017)
- Resveratrol inhibits the reaction [the compound results in increased expression of CEBPG protein] (PMID 17316017)
- methyldithiocarbamate inhibits the reaction [the compound results in increased expression of CFB mRNA] (PMID 24056979)
- baicalein inhibits the reaction [[Galactosamine co-treated with the compound] results in decreased expression of CFLAR protein] (PMID 20850421)
- [Galactosamine co-treated with the compound] results in decreased expression of CFLAR protein (PMID 20850421)
- Silymarin inhibits the reaction [[Galactosamine co-treated with the compound] results in decreased expression of CFLAR protein] (PMID 20850421)
- 2-chloro-5-nitrobenzanilide promotes the reaction [Ursolic Acid inhibits the reaction [[IFNG protein co-treated with the compound] results in decreased expression of CHIL3 mRNA]] (PMID 37019307)
- [IFNG protein co-treated with the compound] results in decreased expression of CHIL3 mRNA (PMID 37019307)
- [IL4 protein co-treated with the compound] results in increased expression of CHIL3 mRNA (PMID 21977998)
- Minocycline promotes the reaction [the compound results in increased expression of CHIL3 mRNA] (PMID 22024136)
- nitazoxanide inhibits the reaction [the compound results in decreased expression of CHIL3 mRNA] (PMID 38663798)
- Progesterone promotes the reaction [[IL4 protein co-treated with the compound] results in increased expression of CHIL3 mRNA] (PMID 21977998)
- tizoxanide inhibits the reaction [the compound results in decreased expression of CHIL3 mRNA] (PMID 38663798)
- Ursolic Acid inhibits the reaction [[IFNG protein co-treated with the compound] results in decreased expression of CHIL3 mRNA] (PMID 37019307)
- 2-(4-morpholinyl)-8-phenyl-4H-1-benzopyran-4-one inhibits the reaction [the compound results in increased phosphorylation of CHUK protein] (PMID 18789402)
- 3-O-beta-D-glucopyranosyl-spinasterol inhibits the reaction [the compound results in increased phosphorylation of and results in increased degradation of CHUK protein] (PMID 22595195)
- 4-hydroxymercuribenzoate inhibits the reaction [the compound results in increased activity of CHUK protein] (PMID 10820281)
- arctigenin inhibits the reaction [the compound results in increased phosphorylation of CHUK protein] (PMID 21048310)
- arctiin inhibits the reaction [the compound results in increased phosphorylation of CHUK protein] (PMID 21048310)
- Auranofin inhibits the reaction [the compound results in increased activity of CHUK protein] (PMID 10820281)
- Aurothioglucose inhibits the reaction [the compound results in increased activity of CHUK protein] (PMID 10820281)
- Bee Venoms inhibits the reaction [the compound results in increased activity of CHUK protein] (PMID 17067557)
- cobaltous chloride inhibits the reaction [the compound results in increased activity of CHUK protein] (PMID 10820281)
- erythraline inhibits the reaction [the compound results in increased phosphorylation of and results in increased activity of CHUK protein] (PMID 23902980)
- Ethylmaleimide inhibits the reaction [the compound results in increased activity of CHUK protein] (PMID 10820281)
- glutamyl-(2-(((3,4-dihydro-2,5,7,8-tetramethyl-2-(4,8,12-trimethyltridecyl)-2H-1-benzopyran-6-yl)oxy)carbonyl)-3-((2-(1H-indol-3-yl)ethyl)amino)-3-oxopropyl)-cysteinyl-glycine sodium salt inhibits the reaction [[the compound results in increased activity of IRAK1 protein] which results in increased phosphorylation of CHUK protein] (PMID 21276822)
- gold chloride inhibits the reaction [the compound results in increased activity of CHUK protein] (PMID 10820281)
- Gold Sodium Thiomalate inhibits the reaction [the compound results in increased activity of CHUK protein] (PMID 10820281)
- helenalin inhibits the reaction [the compound results in increased phosphorylation of CHUK protein] (PMID 21048310)
- homoeriodictyol inhibits the reaction [the compound results in increased phosphorylation of CHUK protein] (PMID 31850465)
- kaempferol inhibits the reaction [the compound results in increased phosphorylation of CHUK protein] (PMID 30769083)
- linderalactone inhibits the reaction [the compound results in increased phosphorylation of CHUK protein] (PMID 37741124)
- the compound results in increased activity of and results in increased phosphorylation of CHUK protein (PMID 17322126)
- [the compound results in increased activity of IRAK1 protein] which results in increased phosphorylation of CHUK protein (PMID 21276822)
- the compound results in increased phosphorylation of and results in increased activity of CHUK protein (PMID 23902980)
- the compound results in increased phosphorylation of and results in increased degradation of CHUK protein (PMID 22595195)
- Luteolin inhibits the reaction [the compound results in increased phosphorylation of CHUK protein] (PMID 37390879)
- matairesinol inhibits the reaction [the compound results in increased phosphorylation of CHUK protein] (PMID 21048310)
- Melitten inhibits the reaction [the compound results in increased phosphorylation of and results in increased activity of CHUK protein] (PMID 17067557)
- Mercaptoethanol inhibits the reaction [linderalactone inhibits the reaction [the compound results in increased phosphorylation of CHUK protein]] (PMID 37741124)
- Mercuric Chloride inhibits the reaction [the compound results in increased activity of CHUK protein] (PMID 10820281)
- protosappanin A inhibits the reaction [the compound results in increased phosphorylation of CHUK protein] (PMID 23000519)
- Quercetin inhibits the reaction [the compound results in increased activity of CHUK protein] (PMID 16171798)
- Resveratrol inhibits the reaction [the compound results in increased phosphorylation of CHUK protein] (PMID 22118570)
- scutellarein tetramethyl ether inhibits the reaction [the compound results in increased phosphorylation of CHUK protein] (PMID 23535395)
- sodium bichromate inhibits the reaction [the compound results in increased activity of CHUK protein] (PMID 10820281)
- Zinc Sulfate inhibits the reaction [the compound results in increased activity of CHUK protein] (PMID 10820281)
- [Ethylene Chlorohydrin co-treated with the compound] results in increased expression of CIDEC mRNA (PMID 31499194)
- Sirolimus inhibits the reaction [[Ethylene Chlorohydrin co-treated with the compound] results in increased expression of CIDEC mRNA] (PMID 31499194)
- [the compound co-treated with Melatonin] results in decreased expression of CISH mRNA (PMID 21461237)
- Melatonin inhibits the reaction [the compound results in increased expression of CISH mRNA] (PMID 21461237)
- Clopidogrel inhibits the reaction [the compound results in increased expression of CLCN7 mRNA] (PMID 19172522)
- TLR4 affects the reaction [the compound results in decreased expression of CLEC10A mRNA] (PMID 17342418)
- (+)-JQ1 compound inhibits the reaction [the compound results in increased expression of CLEC2D mRNA] (PMID 25890327)
- methyldithiocarbamate inhibits the reaction [the compound results in increased expression of CLEC2D mRNA] (PMID 24056979)
- Melatonin inhibits the reaction [the compound results in decreased expression of CLEC4A3 mRNA] (PMID 21461237)
- (+)-JQ1 compound inhibits the reaction [the compound results in increased expression of CLEC4D mRNA] (PMID 25890327)
- Melatonin inhibits the reaction [the compound results in increased expression of CLEC4N mRNA] (PMID 21461237)
- [the compound co-treated with IL4 protein] results in increased expression of CLEC7A mRNA (PMID 21977998)
- methyldithiocarbamate inhibits the reaction [the compound results in decreased expression of CLEC7A mRNA] (PMID 24056979)
- [Tetrachlorodibenzodioxin co-treated with the compound] results in decreased methylation of CLIC6 gene (PMID 21212295)
- [Tetrachlorodibenzodioxin co-treated with the compound] results in decreased methylation of CLSTN2 gene (PMID 21212295)
- [Tetrachlorodibenzodioxin co-treated with the compound] results in decreased methylation of CLTB gene (PMID 21212295)
- (+)-JQ1 compound inhibits the reaction [the compound results in increased expression of CMPK2 mRNA] (PMID 25890327)
- [Tetrachlorodibenzodioxin co-treated with the compound] results in increased methylation of CNGA2 gene (PMID 21212295)
- [3-(2-hydroxy-4-(1,1-dimethylheptyl)phenyl)-4-(3-hydroxypropyl)cyclohexanol binds to and results in increased activity of CNR1 protein] inhibits the reaction [the compound results in increased abundance of Nitric Oxide] (PMID 11891798)
- [anandamide binds to and results in increased activity of CNR1 protein] inhibits the reaction [the compound results in increased abundance of Nitric Oxide] (PMID 11891798)
- Rimonabant inhibits the reaction [[3-(2-hydroxy-4-(1,1-dimethylheptyl)phenyl)-4-(3-hydroxypropyl)cyclohexanol binds to and results in increased activity of CNR1 protein] inhibits the reaction [the compound results in increased transport of Nitric Oxide]] (PMID 11891798)
- Rimonabant inhibits the reaction [[anandamide binds to and results in increased activity of CNR1 protein] inhibits the reaction [the compound results in increased transport of Nitric Oxide]] (PMID 11891798)
- SR 144528 inhibits the reaction [[anandamide binds to and results in increased activity of CNR1 protein] inhibits the reaction [the compound results in increased transport of Nitric Oxide]] (PMID 11891798)
- [1,1-dimethylbutyl-1-deoxy-Delta(9)-THC binds to and results in increased activity of CNR2 protein] promotes the reaction [the compound results in increased secretion of IL10 protein] (PMID 15821753)
- CNR2 protein affects the reaction [[Dextran Sulfate co-treated with the compound] results in decreased expression of SQSTM1 protein] (PMID 27611972)
- CNR2 protein affects the reaction [[Dextran Sulfate co-treated with the compound] results in increased expression of and results in increased secretion of IL1B protein] (PMID 27611972)
- CNR2 protein affects the reaction [[Dextran Sulfate co-treated with the compound] results in increased expression of IL1B mRNA] (PMID 27611972)
- CNR2 protein affects the reaction [[Dextran Sulfate co-treated with the compound] results in increased expression of NLRP3 protein] (PMID 27611972)
- Docosahexaenoic Acids promotes the reaction [[the compound co-treated with Benzo(a)pyrene] results in increased expression of CNR2 protein] (PMID 27329536)
- Docosahexaenoic Acids promotes the reaction [the compound results in increased expression of CNR2 protein] (PMID 27329536)
- [the compound co-treated with Benzo(a)pyrene] results in increased expression of CNR2 protein (PMID 27329536)
- Losartan inhibits the reaction [the compound results in increased expression of COL1A1 mRNA] (PMID 23585870)
- Losartan inhibits the reaction [the compound results in increased expression of COL3A1 mRNA] (PMID 23585870)
- Estradiol inhibits the reaction [the compound results in increased expression of COL6A1 mRNA] (PMID 16977382)
- Estradiol inhibits the reaction [the compound results in increased expression of COL6A2 mRNA] (PMID 16977382)
- [the compound co-treated with Melatonin] results in increased expression of COLEC12 mRNA (PMID 21461237)
- Dexamethasone inhibits the reaction [the compound results in decreased expression of COX7B2 mRNA] (PMID 22185406)
- Quercetin inhibits the reaction [the compound results in decreased expression of COX7B2 mRNA] (PMID 22185406)
- tocotrienol, delta inhibits the reaction [the compound results in decreased expression of COX7B2 mRNA] (PMID 22185406)
- Estradiol inhibits the reaction [the compound results in increased expression of CP mRNA] (PMID 16977382)
- diallyl disulfide inhibits the reaction [[Ethanol co-treated with the compound] results in decreased expression of CPT1A protein] (PMID 35526736)
- dorsomorphin inhibits the reaction [Quercetin inhibits the reaction [the compound results in decreased expression of CPT1A mRNA]] (PMID 24465016)
- [Ethanol co-treated with the compound] results in decreased expression of CPT1A protein (PMID 35526736)
- Quercetin inhibits the reaction [the compound results in decreased expression of CPT1A mRNA] (PMID 24465016)
- pyrazolanthrone inhibits the reaction [the compound results in decreased expression of CPT1B mRNA] (PMID 21873422)
- Cryptoxanthins inhibits the reaction [the compound results in decreased expression of CREB1 mRNA] (PMID 26686910)
- the compound results in increased expression of and results in increased activity of CREB1 protein (PMID 10755711)
- the compound results in increased phosphorylation of and results in increased activity of CREB1 protein (PMID 22363816)
- oxophenylarsine inhibits the reaction [the compound results in increased activity of CREB1 protein] (PMID 20512473)
- Resveratrol inhibits the reaction [the compound results in increased phosphorylation of and results in increased activity of CREB1 protein] (PMID 22363816)
- Resveratrol inhibits the reaction [the compound results in increased phosphorylation of CREB1 protein] (PMID 22952890)
- [Sirolimus results in decreased activity of MTOR protein] inhibits the reaction [Resveratrol inhibits the reaction [the compound results in increased phosphorylation of and results in increased activity of CREB1 protein]] (PMID 22363816)
- Wortmannin inhibits the reaction [Resveratrol inhibits the reaction [the compound results in increased phosphorylation of CREB1 protein]] (PMID 22952890)
- Dexamethasone inhibits the reaction [[the compound co-treated with IL10 protein] results in increased expression of CRP protein] (PMID 37177863)
- Dexamethasone inhibits the reaction [the compound results in increased expression of CRP protein] (PMID 37177863)
- [the compound co-treated with IL10 protein] results in increased expression of CRP protein (PMID 37177863)
- TLR4 protein affects the reaction [[the compound co-treated with IL10 protein] results in increased expression of CRP protein] (PMID 37177863)
- TLR4 protein affects the reaction [the compound results in increased expression of CRP protein] (PMID 37177863)
- TLR4 protein affects the reaction [TNFRSF1A protein affects the reaction [[the compound co-treated with IL10 protein] results in increased expression of CRP protein]] (PMID 37177863)
- TLR4 protein affects the reaction [TNFRSF1A protein affects the reaction [the compound results in increased expression of CRP protein]] (PMID 37177863)
- [TLR4 protein co-treated with TNFRSF1A protein] affects the reaction [[the compound co-treated with IL10 protein] results in increased expression of CRP protein] (PMID 37177863)
- [TLR4 protein co-treated with TNFRSF1A protein] affects the reaction [the compound results in increased expression of CRP protein] (PMID 37177863)
- TNFRSF1A protein affects the reaction [[the compound co-treated with IL10 protein] results in increased expression of CRP protein] (PMID 37177863)
- TNFRSF1A protein affects the reaction [the compound results in increased expression of CRP protein] (PMID 37177863)
- TNFRSF1A protein affects the reaction [TLR4 protein affects the reaction [[the compound co-treated with IL10 protein] results in increased expression of CRP protein]] (PMID 37177863)
- TNFRSF1A protein affects the reaction [TLR4 protein affects the reaction [the compound results in increased expression of CRP protein]] (PMID 37177863)
- methyldithiocarbamate inhibits the reaction [the compound results in decreased expression of CRTAM mRNA] (PMID 24056979)
- Acetylcysteine inhibits the reaction [NOX4 protein promotes the reaction [[the compound co-treated with IFNG1 protein] results in increased expression of CS protein]] (PMID 36762617)
- [the compound co-treated with IFNG1 protein] results in increased expression of CS protein (PMID 36762617)
- NOX4 protein affects the reaction [the compound results in increased expression of CS protein] (PMID 36762617)
- NOX4 protein promotes the reaction [[the compound co-treated with IFNG1 protein] results in increased expression of CS protein] (PMID 36762617)
- Benzene promotes the reaction [[CSF1 protein co-treated with the compound] results in increased expression of NOS2 mRNA] (PMID 8193360)
- [Benzene promotes the reaction [[CSF1 protein co-treated with the compound] results in increased expression of NOS2 mRNA]] which results in increased chemical synthesis of Nitric Oxide (PMID 8193360)
- [CSF1 protein co-treated with the compound] results in increased expression of NOS2 mRNA (PMID 8193360)
- Enzyme Inhibitors inhibits the reaction [the compound results in decreased susceptibility to CSF1 protein] (PMID 8193360)
- (+)-JQ1 compound inhibits the reaction [the compound results in increased expression of CSF1 mRNA] (PMID 25890327)
- NOTCH1 protein affects the reaction [the compound results in increased expression of CSF1 mRNA] (PMID 18449946)
- terameprocol promotes the reaction [the compound results in increased expression of CSF1 protein] (PMID 19133137)
- CSF1R affects the reaction [the compound results in increased expression of CTSK mRNA] (PMID 22067001)
- CSF1R affects the reaction [the compound results in increased expression of TNFRSF11A mRNA] (PMID 22067001)
- jujuboside A affects the reaction [[Midazolam co-treated with the compound] affects the expression of CSF1R mRNA] (PMID 37330271)
- [Midazolam co-treated with the compound] affects the expression of CSF1R mRNA (PMID 37330271)
- NFIL3 protein affects the reaction [jujuboside A affects the reaction [[Midazolam co-treated with the compound] affects the expression of CSF1R mRNA]] (PMID 37330271)

Compound: Lipopolysaccharides (MeSH D008070)
